# nicotinic acetylcholine receptor alpha-4
KEGG ortholog K04806
Symbol: CHRNA4

Pathways
  Neuroactive ligand-receptor interaction (map04080)
  Neuroactive ligand signaling (map04082)
  Cholinergic synapse (map04725)
  Nicotine addiction (map05033)
  Chemical carcinogenesis - receptor activation (map05207)

Diseases
  Nocturnal frontal lobe epilepsy (H00807)

Functional classification
  KEGG Orthology (KO) > Brite Hierarchies > Protein families: signaling and cellular processes > Ion channels
  Ion channels > Ligand-gated channels > Acetylcholine (nicotinic)

Genes in model organisms
  Homo sapiens (human): CHRNA4
  Mus musculus (house mouse): Chrna4
  Rattus norvegicus (rat): Chrna4
  Danio rerio (zebrafish): chrna4b

Cross-references
  GO: 0004889 0015464
  TC: 1.A.9.1

References
  Bondarenko V et al. NMR structures of the transmembrane domains of the alpha4beta2 nAChR. Biochim Biophys Acta 1818:1261-8 (2012) doi:10.1016/j.bbamem.2012.02.008
  Monteggia LM et al. Cloning and transient expression of genes encoding the human alpha 4 and beta 2 neuronal nicotinic acetylcholine receptor (nAChR) subunits. Gene 155:189-93 (1995) PMID:7721089
